Organism: Escherichia coli K-12 MG1655
EC: 2.7.4.29
Location: Cell inner membrane; Multi-pass membrane protein
General function: Involved in catalytic activity
Specific function: Specific function unknown

## Reactions
core oligosaccharide lipid A + Undecaprenyl diphosphate => core oligosaccharide lipid A diphosphate + Undecaprenyl phosphate

## Metabolites
Di-trans,poly-cis-undecaprenyl phosphate; Hydrogen ion; Lipid A-core; Undecaprenyl diphosphate; Undecaprenyl phosphate

## Gene Ontology
Component: cell part; membrane
Function: catalytic activity

## References
PMID 9278503, PMID 15919996, PMID 16738553

Protein: Inner membrane protein yeiU (yeiU, b2174, UniProt P76445)